# ESR1-TXNRD1 complex

Organism: Homo sapiens
Source: CORUM
Cell line: in vitro
Purification: gst pull down; fluorescence microscopy
Reference: PMID 15199063

Interaction between estrogen receptor alpha (ESR1) and thioredoxin reductase 1 (TXNRD1) was found to be estrogen-dependent.

Subunits (2):
- TXNRD1 (thioredoxin reductase 1): Thioredoxin reductase 1, cytoplasmic
- ESR1 (estrogen receptor 1): Estrogen receptor

Synonyms: ESR1-TXNRD1(isoform 4) complex
Functions: nucleus; response to estradiol; cellular response to hormone stimulus; positive regulation of DNA-templated transcription
Drugs: Using luciferase reporter gene experiments in HEK293 cells, it was shown that estradiol (E2) increases the activity of the ESR1-TXNRD1 complex (PMID: 15199063). As of note, fulvestrant (ICI 182,780) inhibits formation of the ESR1-TXNRD1 complex.
